Organism: Clostridioides difficile (strain 630) (Peptoclostridium difficile)

Member: Ethanolamine ammonia-lyase small subunit, gene eutC (CD630_19140), UniProt Q187M6, EC 4.3.1.7
  ethanolamine = acetaldehyde + NH4(+) [RHEA:15313]
  Cofactors: adenosylcob(III)alamin
  Location: Bacterial microcompartment
  Evidence for the pathway: by sequence model
Member: Bacterial microcompartment shell protein EutM, gene eutM (CD630_19180), UniProt Q187N0
  Location: Bacterial microcompartment
  Function: A component of the bacterial microcompartment (BMC) shell dedicated to ethanolamine degradation. Each homohexamer has a central pore with an opening of up to 9.0 Angstroms. Expression of the eut operon may allow this bacteria to use ethanolamine as a carbon, nitrogen and energy source. The pore probably allows metabolite passage into and out of the BMC.
  Evidence for the pathway: curator inference (PMID:23144756)
Member: Acetate kinase EutQ, gene eutQ (CD630_19250), UniProt Q187N7, EC 2.7.2.1
  acetate + ATP <=> acetyl phosphate + ADP [RHEA:11352]
  Location: Bacterial microcompartment
  Function: A bidirectional acetate kinase that may drive flux through the ethanolamine (EA) degradation pathway under anoxic conditions found when this bacteria infects the host intestine. It may generate ATP that can be used by other enzymes (EutA and EutT) in the eut pathway. Might serve as an assembly hub for bacterial microcompartment (BMC) shell proteins (By similarity). Overexpression in E.coli leads to lamellar structures that inhibit cell division (PubMed:23144756). Expression of the eut operon may allow this bacteria to use EA as a carbon, nitrogen and energy source (Probable).
  Evidence for the pathway: curator inference (PMID:23144756)
Member: Bacterial microcompartment shell protein EutS, gene eutS (CD630_19080), UniProt Q187M0
  Location: Bacterial microcompartment
  Function: A component of the bacterial microcompartment (BMC) shell dedicated to ethanolamine degradation. Expression of the eut operon may allow this bacteria to use ethanolamine as a carbon, nitrogen and energy source (Probable). Unlike its S.typhimurium homolog, does not make BMCs when expressed in E.coli (PubMed:23144756). Targets at least 2 proteins (EutC and EutE) to the interior of the BMC (By similarity). Proteins such as EutS containing circularly permuted BMC domains may play a key role in conferring heterogeneity and flexibility in this BMC (Probable).
  Evidence for the pathway: curator inference (PMID:23144756)

Pathway: ethanolamine degradation (amine and polyamine degradation) in Clostridioides difficile (strain 630) (Peptoclostridium difficile).
